Pathway figure: Protective role of brown adipose tissue in cardiac cell damage after myocardial infarction and heart failure
Paper: The protective role of brown adipose tissue in cardiac cell damage after myocardial infarction and heart failure. Zhe Xu, et al. Lipids Health Dis. 2024;23(NA). PMC11481725, F2
Candidate Homo sapiens genes, from OCR of the figure and alias matching: MMP9, MMP2, SMAD2, SMAD3, EGR1, FGF21

Caption: Brown adipose tissue reduced fibroblast fibrosis after myocardial infarction: In the progression of myocardial fibrosis, ADRB3 was activated in BAT, and released the BAT-Exos (iNOS is the important component) thoughout the ERK1/2 pathway; another batokines FGF21 can also inhibit the TGF-β1-Smad2/3-MMP2/9 signalling pathway to alleviate myocardial fibrosis
